EC 3.1.3.21: glycerol-1-phosphatase (BRENDA) (part 1 of 2)
Reaction: glycerol 1-phosphate + H2O = glycerol + phosphate
Class: Hydrolases > Acting on ester bonds > Phosphoric-monoester hydrolases
Synonyms: DL-glycerol-3-phosphatase, glycerol-3-P-phosphatase, glycerol phosphate phosphatase, glycerol-1-phosphatase, glycerol-3-phosphatase, glycerol-3-phosphate phosphohydrolase, alpha-glycerophosphatase, alpha-glycerol phosphatase, Gpp1p, Gpp2p, glycerol 3-phosphatase, GPP1, G3Pase, Gppl, Gpp2, glycerol-3-P phosphatase, L-G3Pase, GPP, D,L-glycerol 3-phosphate phosphatase, Rv1692, HADSF phosphatase, G3P phosphatase, glycerol 3-phosphate phosphatase, phosphatase, glycerol-3-phosphatase, YNL010W, Pyp1, polyol phosphatase
KEGG pathways: Glycerolipid metabolism
MetaCyc pathways: 1,3-propanediol biosynthesis (engineered); D-sorbitol biosynthesis I

Protein:
- Dunaliella parva, Dunaliella tertiolecta, Asteromonas gracilis, Dunaliella salina, Phycomyces blakesleeanus, Cyberlindnera jadinii, Saccharomyces uvarum, Saccharomyces cerevisiae, Candida albicans, Rattus norvegicus, Escherichia coli, Osmerus mordax, Corynebacterium glutamicum, Corynebacterium glutamicum ATCC 13032, Arabidopsis thaliana [Gimmler 1983, Brown 1982, Gimmler 1982, Ben-Amotz 1982, Sussmann 1981, Belmans D.; Van Laere 1988, Van Schaftingen 1985, Gancedo 1968, Paltauf 1985, Pahlman 2001, Fan 2005, Nguyen 2007, Meynial Salles 2007, Ditlecadet 2014, Lindner 2012, Caparros-Martin 2013, Caparros-Martin 2014]
- baker`s yeast; Saccharomyces cerevisiae [Norbeck 1996, Schmidt 1961, Tsuboi 1956]
- ecotype Columbia; Arabidopsis thaliana [Caparros-Martin 2007]
- rainbow smelt; Osmerus mordax [Driedzic 2006]
- GPP2 (P40106) (GPP2; strain Y47 as donor strain for gpp2 gene); Saccharomyces cerevisiae [Zheng 2008]
- GPP2 (P40106), GPP1 (P41277) (GPP2 (P40106): GPP2; wild-type W303-1A, double mutant YA103, devoid of GPP1 and GPP2; GPP1 (P41277): GPP1; wild-type W303-1A, double mutant YA103, devoid of GPP1 and GPP2); Saccharomyces cerevisiae [Popp 2008]
- PYP1 (P53981); Saccharomyces cerevisiae [Xu 2018]
- Rv1692 (O33194); Mycobacterium tuberculosis, Mycobacterium tuberculosis H37Rv [Larrouy-Maumus 2014, Larrouy-Maumus 2013]

Natural substrates and products:
- D-glycerol 3-phosphate + H2O -> glycerol + phosphate (the enzyme shows a preference for the D-enantiomer of glycerol 3-phosphate); Corynebacterium glutamicum, Corynebacterium glutamicum ATCC 13032 [Lindner 2012]
- DL-glycerol 1-phosphate + H2O -> glycerol + phosphate; Mycobacterium tuberculosis [Larrouy-Maumus 2014]
- DL-glycerol 3-phosphate + H2O -> glycerol + phosphate; Corynebacterium glutamicum, Corynebacterium glutamicum ATCC 13032, Arabidopsis thaliana [Lindner 2012, Caparros-Martin 2013, Caparros-Martin 2014]
- DL-glycerol 3-phosphate + H2O -> glycerol + phosphate (preferred substrate); Mycobacterium tuberculosis, Mycobacterium tuberculosis H37Rv [Larrouy-Maumus 2013]
- glycerol 3-phosphate + H2O -> glycerol + phosphate; Osmerus mordax [Ditlecadet 2014]
- glycerol-1-phosphate + H2O -> glycerol + phosphate (glycerol metabolism); Dunaliella salina, Asteromonas gracilis, Cyberlindnera jadinii [Ben-Amotz 1982, Sussmann 1981, Gancedo 1968]
- glycerol-3-phosphate + H2O -> glycerol + phosphate (final step of glycerol synthesis. The GPP1 gene plays an important role in the osmoregulation); Candida albicans [Fan 2005]
- glycerol-3-phosphate + H2O -> glycerol + phosphate (glycerol metabolism); Saccharomyces cerevisiae, Dunaliella parva, Dunaliella tertiolecta, Phycomyces blakesleeanus, Saccharomyces uvarum [Norbeck 1996, Gimmler 1983, Brown 1982, Gimmler 1982, Belmans D.; Van Laere 1988, Van Schaftingen 1985, Schmidt 1961, Tsuboi 1956, Paltauf 1985]
- glycerol-3-phosphate + H2O -> glycerol + phosphate (the enzyme is required for glycerol biosynthesis and differentially involved in the cellular responses to osmotic, anaerobic, and oxidative stress); Saccharomyces cerevisiae [Pahlman 2001]
- L-glycerol 3-phosphate + H2O -> glycerol + phosphate; Saccharomyces cerevisiae, Corynebacterium glutamicum, Corynebacterium glutamicum ATCC 13032 [Popp 2008, Lindner 2012]

Substrates and products:
- NagD, UMP and GMP are not substrates; Mycobacterium tuberculosis, Mycobacterium tuberculosis H37Rv [Larrouy-Maumus 2013]
- poor activity is observed on glucose-6-phosphate (less than 3%), fructose-6-phosphate (less than 12%), or 2-deoxyglucose-6-phosphate (less than 2%) compared to DL-glycerol-3-phosphate; Arabidopsis thaliana [Caparros-Martin 2007]
- 4-nitrophenyl phosphate + H2O -> 4-nitrophenol + phosphate; Mycobacterium tuberculosis, Mycobacterium tuberculosis H37Rv [Larrouy-Maumus 2014, Larrouy-Maumus 2013]
- D-glycerol-3-phosphate + H2O -> glycerol + phosphate (preferred substrate, stereospecific for L-isomer); Saccharomyces cerevisiae [Xu 2018]
- D-ribulose 5-phosphate + H2O -> D-ribulose + phosphate; Mycobacterium tuberculosis, Mycobacterium tuberculosis H37Rv [Larrouy-Maumus 2013]
- dihydroxyacetone phosphate + H2O -> dihydroxyacetone + phosphate; Phycomyces blakesleeanus [Van Schaftingen 1985]
- DL-glycerol 3-phosphate + H2O -> glycerol + phosphate; Osmerus mordax, Rattus norvegicus, Escherichia coli, Arabidopsis thaliana [Driedzic 2006, Nguyen 2007, Meynial Salles 2007, Caparros-Martin 2007]
- DL-glycerol-1-phosphate + H2O -> glycerol + phosphate; Saccharomyces cerevisiae [Schmidt 1961, Tsuboi 1956]
- DL-glycerol-1-phosphate + H2O -> glycerol + phosphate (specific for L-glycerol-1-phosphate); Cyberlindnera jadinii [Gancedo 1968]
- DL-glycerol-1-phosphate + H2O => glycerol + phosphate; Dunaliella salina, Asteromonas gracilis [Ben-Amotz 1982]
- DL-glycerol-1-phosphate + H2O => glycerol + phosphate (specific for L-glycerol-1-phosphate); Dunaliella salina [Sussmann 1981]
- DL-glycerol-3-phosphate + H2O -> glycerol + phosphate; Dunaliella parva, Saccharomyces uvarum [Gimmler 1983, Gimmler 1982, Paltauf 1985]
- DL-glycerol-3-phosphate + H2O -> glycerol + phosphate (no stereospecificity); Saccharomyces cerevisiae [Norbeck 1996]
- DL-glycerol-3-phosphate + H2O => glycerol + phosphate; Dunaliella tertiolecta [Brown 1982]
- glycerol 2-phosphate + H2O -> glycerol + phosphate; Mycobacterium tuberculosis, Mycobacterium tuberculosis H37Rv [Larrouy-Maumus 2013]
- glycerol 3-phosphate + H2O -> glycerol + phosphate (enzyme activity of GPP2 of Saccharomyces cerevisiae used for production of glycerol and 1,3-propanediol in engineered Klebsiella pneumonia); Saccharomyces cerevisiae [Zheng 2008]
- glycerol-3-phosphate + H2O -> glycerol + phosphate; Saccharomyces cerevisiae [Pahlman 2001]
- L-glycerol 3-phosphate + H2O -> glycerol + phosphate; Mycobacterium tuberculosis [Larrouy-Maumus 2013]
- L-glycerol 3-phosphate + H2O -> glycerol + phosphate (mutants lacking both GPP1 and GPP2 isogenes are devoid of enzyme activity); Saccharomyces cerevisiae [Popp 2008]
- L-glycerol-3-phosphate + H2O -> glycerol + phosphate; Dunaliella tertiolecta [Belmans D.; Van Laere 1988]
- L-glycerol-3-phosphate + H2O -> glycerol + phosphate (more affinity in comparison to dihydroxyacetone phosphate); Phycomyces blakesleeanus [Van Schaftingen 1985]
- ribitol-5-phosphate + H2O -> ribitol + phosphate; Saccharomyces cerevisiae [Xu 2018]
- sorbitol-6-phosphate + H2O -> sorbitol + phosphate; Saccharomyces cerevisiae [Xu 2018]

Metals and ions:
- Ca2+ does not stimulate enzyme activity; Corynebacterium glutamicum [Lindner 2012]
- ammonium acetate (activation in 0.1 M); Phycomyces blakesleeanus [Van Schaftingen 1985]
- Co2+ (Mn2+ supports 8fold higher catalytic efficiency than Mg2+); Mycobacterium tuberculosis [Larrouy-Maumus 2013]
- Mg2+; Dunaliella parva, Dunaliella salina, Dunaliella tertiolecta, Phycomyces blakesleeanus, Saccharomyces cerevisiae, Saccharomyces uvarum, Mycobacterium tuberculosis [Gimmler 1982, Sussmann 1981, Belmans D.; Van Laere 1988, Van Schaftingen 1985, Schmidt 1961, Tsuboi 1956, Paltauf 1985, Larrouy-Maumus 2013]
- Mg2+ (essential for activity, the enzyme prefers Mg2+ over Mn2+, 10 mM Mg2+ used in assay conditions); Corynebacterium glutamicum [Lindner 2012]
- Mg2+ (strong requirement for Mg2+, 5 mM used in assay conditions. Mg2+ induces a 5-6fold increaseof activity for concentrations higher than 1 mM); Osmerus mordax [Ditlecadet 2014]
- Mn2+; Dunaliella salina [Sussmann 1981]
- Mn2+ (Mn2+ induces a 2-2.5fold increase of activity for concentrations higher than 0.5 mM); Osmerus mordax [Ditlecadet 2014]
- Mn2+ (Mn2+ supports 4fold higher catalytic efficiency than Mg2+); Mycobacterium tuberculosis [Larrouy-Maumus 2013]
- Mn2+ (essential for activity); Corynebacterium glutamicum [Lindner 2012]
- NaCl (0.5-4.5 M extracellular NaCl activates intracellular glycerol production); Dunaliella salina, Asteromonas gracilis [Ben-Amotz 1982]
- Ni2+ (for Ni2+, the catalytic efficiency is approximately half of that for Mg2+); Mycobacterium tuberculosis [Larrouy-Maumus 2013]
- Zn2+ (activity is increased by 6fold in the presence of 0.5 mM Zn2+); Osmerus mordax [Ditlecadet 2014]

Activators (+):
- cAMP-dependent protein kinase (complete and persistant activation by phosphorylation); Phycomyces blakesleeanus [Van Schaftingen 1985]
- dithiothreitol (the addition of at least 1 mM dithiothreitol is necessary to retain enzymatic activity during the assay); Corynebacterium glutamicum [Lindner 2012]
- metal-binding agents (required for stable activity of purified enzyme); Saccharomyces cerevisiae [Tsuboi 1956]
- surface-active agents (required for stable activity of purified enzyme); Saccharomyces cerevisiae [Tsuboi 1956]

Inhibitors (-):
- (2S,4S,5R,6R)-5-(acetylamino)-6-[(1R,2R)-1,2-dihydroxy-4-phosphonobutyl]-2,4-dihydroxytetrahydro-2H-pyran-2-carboxylic acid; Corynebacterium glutamicum [Lindner 2012]
- (2S,4S,5R,6R)-5-(acetylamino)-6-[(1R,2R)-1,2-dihydroxy-4-phosphonobutyl]-4-hydroxy-2-methoxytetrahydro-2H-pyran-2-carboxylic acid; Corynebacterium glutamicum [Lindner 2012]
- [(3R,4R)-4-[(4R,6R,7R,8S)-7-(acetylamino)-8-hydroxy-3-oxo-1,2,5-trioxaspiro[3.5]non-6-yl]-3,4-dihydroxybutyl]phosphonic acid; Corynebacterium glutamicum [Lindner 2012]
- Ba2+; Dunaliella salina [Sussmann 1981]
- Ca2+; Dunaliella parva, Dunaliella salina, Dunaliella tertiolecta, Saccharomyces cerevisiae, Saccharomyces uvarum, Osmerus mordax [Gimmler 1982, Sussmann 1981, Belmans D.; Van Laere 1988, Schmidt 1961, Paltauf 1985, Ditlecadet 2014]
- Cd2+; Saccharomyces cerevisiae [Schmidt 1961]
- Cl-; Dunaliella tertiolecta [Belmans D.; Van Laere 1988]
- Co2+; Dunaliella salina [Sussmann 1981]
- Cu2+; Saccharomyces cerevisiae [Schmidt 1961]
- dimethyl (6R)-5-(acetylamino)-3,5-dideoxy-6-[(1R,2R)-1,2-dihydroxy-4-phosphonobutyl]-alpha-L-threo-hex-2-ulopyranosidonate; Corynebacterium glutamicum [Lindner 2012]
- disodium [(6R)-5-(acetylamino)-3,5-dideoxy-6-[(1R,2R)-1,2-dihydroxy-4-phosphonobutyl]-alpha-L-threo-hex-2-ulopyranosonato-kO2](dioxido)oxovanadate(2-); Corynebacterium glutamicum [Lindner 2012]
- dithiothreitol; Osmerus mordax [Ditlecadet 2014]
- EDTA; Saccharomyces uvarum [Paltauf 1985]
- F-; Saccharomyces uvarum [Paltauf 1985]
- K+; Dunaliella salina [Sussmann 1981]
- KCN; Dunaliella salina [Sussmann 1981]
- Mn2+; Saccharomyces cerevisiae [Schmidt 1961]
- myo-inositol (cells grown in the presence of myo-inositol); Saccharomyces uvarum [Paltauf 1985]
- Na+; Dunaliella salina [Sussmann 1981]
- NaAsO2; Dunaliella salina [Sussmann 1981]
- NaCl (low resistance against increased salt concentrations); Dunaliella parva [Gimmler 1983]
- Ni2+; Dunaliella salina [Sussmann 1981]
- p-hydroxymercuribenzoate (at very low concentration); Dunaliella salina [Sussmann 1981]
- phosphate; Phycomyces blakesleeanus, Corynebacterium glutamicum [Van Schaftingen 1985, Lindner 2012]
- phosphate (cells grown in the presence of phosphate); Saccharomyces uvarum [Paltauf 1985]
- vanadate; Saccharomyces uvarum [Paltauf 1985]
- Zn2+; Dunaliella salina [Sussmann 1981]

Ki:
- 2.4 mM for phosphate (with L-glycerol-3-phosphate as substrate, at 30°C, pH 7.5, in 100 mM HEPES); Corynebacterium glutamicum [Lindner 2012]
- 2.5 mM for phosphate (with DL-glycerol-3-phosphate as substrate, at 30°C, pH 7.5, in 100 mM HEPES); Corynebacterium glutamicum [Lindner 2012]

IC50:
- 0.0065 mM for disodium [(6R)-5-(acetylamino)-3,5-dideoxy-6-[(1R,2R)-1,2-dihydroxy-4-phosphonobutyl]-alpha-L-threo-hex-2-ulopyranosonato-kO2](dioxido)oxovanadate(2-) (in 25 mM HEPES pH 7.5, 25 mM KCl, 1 mM MgCl2, 1 mM dithiothreitol, at 30°C); Corynebacterium glutamicum [Lindner 2012]
- 0.011 mM for (2S,4S,5R,6R)-5-(acetylamino)-6-[(1R,2R)-1,2-dihydroxy-4-phosphonobutyl]-2,4-dihydroxytetrahydro-2H-pyran-2-carboxylic acid (in 25 mM HEPES pH 7.5, 25 mM KCl, 1 mM MgCl2, 1 mM dithiothreitol, at 30°C); Corynebacterium glutamicum [Lindner 2012]
- 0.0498 mM for (2S,4S,5R,6R)-5-(acetylamino)-6-[(1R,2R)-1,2-dihydroxy-4-phosphonobutyl]-4-hydroxy-2-methoxytetrahydro-2H-pyran-2-carboxylic acid (in 25 mM HEPES pH 7.5, 25 mM KCl, 1 mM MgCl2, 1 mM dithiothreitol, at 30°C); Corynebacterium glutamicum [Lindner 2012]
- 0.0937 mM for dimethyl (6R)-5-(acetylamino)-3,5-dideoxy-6-[(1R,2R)-1,2-dihydroxy-4-phosphonobutyl]-alpha-L-threo-hex-2-ulopyranosidonate (in 25 mM HEPES pH 7.5, 25 mM KCl, 1 mM MgCl2, 1 mM dithiothreitol, at 30°C); Corynebacterium glutamicum [Lindner 2012]
- 0.1 mM for [(3R,4R)-4-[(4R,6R,7R,8S)-7-(acetylamino)-8-hydroxy-3-oxo-1,2,5-trioxaspiro[3.5]non-6-yl]-3,4-dihydroxybutyl]phosphonic acid (IC50 above 0.1 mM, in 25 mM HEPES pH 7.5, 25 mM KCl, 1 mM MgCl2, 1 mM dithiothreitol, at 30°C); Corynebacterium glutamicum [Lindner 2012]

KM:
- 0.6 mM for dihydroxyacetone phosphate; Phycomyces blakesleeanus [Van Schaftingen 1985]
- 0.6 mM for L-glycerol-3-phosphate; Phycomyces blakesleeanus [Van Schaftingen 1985]
- 0.7 mM for L-glycerol-3-phosphate; Dunaliella tertiolecta [Belmans D.; Van Laere 1988]
- 0.89 mM for DL-glycerol 3-phosphate (in Tris-HCl 50 mM at pH 7.5, at 22°C); Mycobacterium tuberculosis [Larrouy-Maumus 2013]
- 1.1 mM for L-glycerol 3-phosphate (in Tris-HCl 50 mM at pH 7.5, at 22°C); Mycobacterium tuberculosis [Larrouy-Maumus 2013]
- 1.3 mM for D-ribulose 5-phosphate (in Tris-HCl 50 mM at pH 7.5, at 22°C); Mycobacterium tuberculosis [Larrouy-Maumus 2013]
- 19.3 mM for 4-nitrophenyl phosphate (in Tris-HCl 50 mM at pH 7.5, at 22°C); Mycobacterium tuberculosis [Larrouy-Maumus 2013]
- 2.01 mM for Glycerol 2-phosphate (in Tris-HCl 50 mM at pH 7.5, at 22°C); Mycobacterium tuberculosis [Larrouy-Maumus 2013]
- 2.61 mM for glycerol 3-phosphate (at pH 5.5, temperature not specified in the publication); Osmerus mordax [Ditlecadet 2014]
- 2.7 mM for DL-glycerol-1-phosphate; Dunaliella salina [Sussmann 1981]
- 2.9 mM for DL-glycerol 3-phosphate (in 20 mM MES buffer pH 6.5, containing 10 mM MgSO4, and 1 mM dithioerythritol, at 30°C); Escherichia coli [Meynial Salles 2007]
- 2.9 mM for L-glycerol 3-phosphate (at 30°C, pH 7.5, in 100 mM HEPES); Corynebacterium glutamicum [Lindner 2012]
- 3.1 mM for DL-glycerol-3-phosphate (for Gpp1p); Saccharomyces cerevisiae [Norbeck 1996]
- 3.5 mM for DL-glycerol 3-phosphate (Gpp2, in 20 mM Tris-HCl pH 7.0, 5 mM MgCl2, and 10 mM DL-glycerol-3-phosphate); Arabidopsis thaliana [Caparros-Martin 2007]
- 3.8 mM for DL-glycerol 3-phosphate (at 30°C, pH 7.5, in 100 mM HEPES); Corynebacterium glutamicum [Lindner 2012]
- 3.9 mM for DL-glycerol-3-phosphate (for Gpp2p); Saccharomyces cerevisiae [Norbeck 1996]
- 5.2 mM for DL-glycerol 3-phosphate (Gpp1, in 20 mM Tris-HCl pH 7.0, 5 mM MgCl2, and 10 mM DL-glycerol-3-phosphate); Arabidopsis thaliana [Caparros-Martin 2007]

kcat:
- 0.02 s-1 for L-glycerol 3-phosphate (in Tris-HCl 50 mM at pH 7.5, at 22°C); Mycobacterium tuberculosis [Larrouy-Maumus 2013]
- 0.18 s-1 for D-ribulose 5-phosphate (in Tris-HCl 50 mM at pH 7.5, at 22°C); Mycobacterium tuberculosis [Larrouy-Maumus 2013]
- 0.18 s-1 for Glycerol 2-phosphate (in Tris-HCl 50 mM at pH 7.5, at 22°C); Mycobacterium tuberculosis [Larrouy-Maumus 2013]
- 0.77 s-1 for DL-glycerol 3-phosphate (in Tris-HCl 50 mM at pH 7.5, at 22°C); Mycobacterium tuberculosis [Larrouy-Maumus 2013]
- 1 s-1 for 4-nitrophenyl phosphate (in Tris-HCl 50 mM at pH 7.5, at 22°C); Mycobacterium tuberculosis [Larrouy-Maumus 2013]
- 1.7 s-1 for L-glycerol 3-phosphate (at 30°C, pH 7.5, in 100 mM HEPES); Corynebacterium glutamicum [Lindner 2012]
- 160 s-1 for DL-glycerol 3-phosphate (in 20 mM MES buffer pH 6.5, containing 10 mM MgSO4, and 1 mM dithioerythritol, at 30°C); Escherichia coli [Meynial Salles 2007]
- 30.3 s-1 for DL-glycerol 3-phosphate (at 30°C, pH 7.5, in 100 mM HEPES); Corynebacterium glutamicum [Lindner 2012]
- 833 s-1 for alpha-glycerolphosphate; Saccharomyces cerevisiae [Tsuboi 1956]

kcat/KM:
- 0.02 mM-1 s-1 for L-glycerol 3-phosphate (in Tris-HCl 50 mM at pH 7.5, at 22°C); Mycobacterium tuberculosis [Larrouy-Maumus 2013]
- 0.05 mM-1 s-1 for 4-nitrophenyl phosphate (in Tris-HCl 50 mM at pH 7.5, at 22°C); Mycobacterium tuberculosis [Larrouy-Maumus 2013]
- 0.09 mM-1 s-1 for Glycerol 2-phosphate (in Tris-HCl 50 mM at pH 7.5, at 22°C); Mycobacterium tuberculosis [Larrouy-Maumus 2013]
- 0.14 mM-1 s-1 for D-ribulose 5-phosphate (in Tris-HCl 50 mM at pH 7.5, at 22°C); Mycobacterium tuberculosis [Larrouy-Maumus 2013]
- 0.86 mM-1 s-1 for DL-glycerol 3-phosphate (in Tris-HCl 50 mM at pH 7.5, at 22°C); Mycobacterium tuberculosis [Larrouy-Maumus 2013]

Specific activity:
- L-glycerol 3-phosphate (L-G3P) production via microbial fermentation, elimination of both GPP1 and GPP2 isoenzymes required, small-scale and large-scale batch fermentation, intracellular accumulation of L-glycerol 3-phosphate reaches high levels of about 200 mM, thereafter accumulation declines, extracellular L-glycerol 3-phosphate concentration increases throughout fermentation, most of the total L-glycerol 3-phosphate outside the cells, specific elimination of enzyme activity reveals considerable glycerol formation, unspecific dephosphorylation as a mechanism to relieve cells of intracellular L-glycerol 3-phosphate accumulation, final product titer of about 325 mg total L-glycerol 3-phosphate per litre of fermentation broth; Saccharomyces cerevisiae [Popp 2008]
- changes in glucose, glycerol and 2,3-butanediol determined in engineered bacteria, new metabolic pathway of glucose via glycerol to 1,3-propanediol constructed, effect of pH on production of 1,3-propanediol, effect of dihydroxyacetone and pH, comparison of enzyme activities growing on different substrates, successful introduction of a glycerol pathway of yeast into Klebsiella pneumoniae; Saccharomyces cerevisiae [Zheng 2008]
- 0.35-0.75 µmol/min/mg (dependency on subcellular fraction); Dunaliella tertiolecta [Brown 1982]
- 0.63 µmol/min/mg; Dunaliella tertiolecta [Belmans D.; Van Laere 1988]
- 0.8 µmol/min/mg; Phycomyces blakesleeanus [Van Schaftingen 1985]
- 46 µmol/min/mg (enzyme Gpp2p); Saccharomyces cerevisiae [Norbeck 1996]
- 49 µmol/min/mg (enzyme Gpp1p); Saccharomyces cerevisiae [Norbeck 1996]
- 6.1 µmol/min/mg; Dunaliella salina [Sussmann 1981]

Function:
- metabolism (Rv1692 is the final enzyme involved in glycerophospholipid recycling/catabolism); Mycobacterium tuberculosis [Larrouy-Maumus 2013]
- physiological function (Pyp1 activity is important for yeast to maintain phosphoglucose isomerase activity in the presence of environmental sugar alcohols. Pyp1 expression is strongly positively correlated with yeast growth rate. Deletion of Pyp1 leads to accumulation of octulose-8-phosphate, ribitol-5-phosphate, and erythritol-4-phosphate); Saccharomyces cerevisiae [Xu 2018]

Expression:
- Pyp1 expression is strongly positively correlated with yeast growth rate; Saccharomyces cerevisiae [Xu 2018]

Localisation:
- chloroplast; Arabidopsis thaliana [Caparros-Martin 2007]
- chloroplast (marked by RuBP carboxylase); Dunaliella tertiolecta, Dunaliella parva [Brown 1982, Gimmler 1982]
- cytoplasm (Gpp2); Arabidopsis thaliana [Caparros-Martin 2007]
- cytosol; Dunaliella salina, Osmerus mordax [Sussmann 1981, Ditlecadet 2014]
- cytosol (marked by PEP carboxylase); Dunaliella tertiolecta, Dunaliella parva [Brown 1982, Gimmler 1982]
- cytosol (strict specificity avoids interference with plethora of phosphorylated metabolites in the metabolic network); Saccharomyces cerevisiae [Norbeck 1996]
- lysosome; Osmerus mordax [Ditlecadet 2014]
- peroxisome; Osmerus mordax [Ditlecadet 2014]
- plasma membrane (loose association to the outer surface of plasmamembrane); Saccharomyces uvarum [Paltauf 1985]
- plastid (Gpp1); Arabidopsis thaliana [Caparros-Martin 2007]
- spheroplast; Saccharomyces uvarum [Paltauf 1985]

Source tissue:
- astrocyte; Rattus norvegicus [Nguyen 2007]
- blood; Osmerus mordax [Driedzic 2006]
- brain; Rattus norvegicus [Nguyen 2007]
- cerebellum; Rattus norvegicus [Nguyen 2007]
- embryo; Arabidopsis thaliana [Caparros-Martin 2007]
- leaf; Arabidopsis thaliana [Caparros-Martin 2007]
- liver; Osmerus mordax [Driedzic 2006, Ditlecadet 2014]
- meristem; Arabidopsis thaliana [Caparros-Martin 2007]
- root; Arabidopsis thaliana [Caparros-Martin 2007]
- shoot; Arabidopsis thaliana [Caparros-Martin 2007]
- silique; Arabidopsis thaliana [Caparros-Martin 2007]
- spore; Phycomyces blakesleeanus [Van Schaftingen 1985]

Variants:
- double mutant YA103, devoid of GPP1 and GPP2; Saccharomyces cerevisiae [Popp 2008]
- mutants lacking both GPP1 and GPP2 isogenes are devoid of glycerol 3-phosphatase activity and produce only a small amount of glycerol, exhibit strong osmosensitivity, and arrest growth when shifted to anaerobic conditions; Saccharomyces cerevisiae [Pahlman 2001]

Subunits:
- x * 29000, SDS-PAGE; Saccharomyces cerevisiae [Zheng 2008]
- x * 37904, ESI mass spectrometry; Mycobacterium tuberculosis [Larrouy-Maumus 2014]
- homodimer (2 * 58600, calculated from amino acid sequence); Corynebacterium glutamicum [Lindner 2012]
- monomer (gel filtration and non-denaturating gradient gel electrophoresis); Saccharomyces cerevisiae [Norbeck 1996]

Molecular weight:
- 27000 Da (SDS-PAGE, Gpp2); Arabidopsis thaliana [Caparros-Martin 2007]
- 27800 Da (Gpp2p, calculation from sequence of cDNA); Saccharomyces cerevisiae [Norbeck 1996]
- 29000 Da (x * 29000, SDS-PAGE); Saccharomyces cerevisiae [Zheng 2008]
- 30400 Da (Gpp1p, calculation from sequence of cDNA); Saccharomyces cerevisiae [Norbeck 1996]
- 33000 Da (SDS-PAGE, Gpp1); Arabidopsis thaliana [Caparros-Martin 2007]
- 37904 Da (x * 37904, ESI mass spectrometry); Mycobacterium tuberculosis [Larrouy-Maumus 2014]
- 58600 Da (2 * 58600, calculated from amino acid sequence); Corynebacterium glutamicum [Lindner 2012]
- 86000 Da (gel electrophoresis); Dunaliella salina [Sussmann 1981]

pH optimum:
- 5.5; Osmerus mordax [Ditlecadet 2014]
- 6.5; Saccharomyces cerevisiae [Schmidt 1961]
- 6.5 (enzymes Gpp1p and Gpp2p); Saccharomyces cerevisiae [Norbeck 1996]
- 7; Dunaliella salina, Dunaliella tertiolecta, Saccharomyces uvarum, Arabidopsis thaliana [Sussmann 1981, Belmans D.; Van Laere 1988, Paltauf 1985, Caparros-Martin 2007]
- 7.5; Corynebacterium glutamicum [Lindner 2012]
- 7.6; Dunaliella parva [Gimmler 1982]

pH range:
- 4-9; Dunaliella salina [Sussmann 1981]
- 5-9; Dunaliella tertiolecta [Belmans D.; Van Laere 1988]
- 7-8.9 (10% of enzyme activity remains at pH 7.0 and 33% at pH 8.9); Corynebacterium glutamicum [Lindner 2012]

pI:
- 5.6 (isoelectric focusing, Gpp2); Arabidopsis thaliana [Caparros-Martin 2007]
- 7.8 (isoelectric focusing, Gpp1); Arabidopsis thaliana [Caparros-Martin 2007]

Thermal stability:
- 25-37 °C (the enzyme is stable at 25°C, at temperatures above 25°C activity decreases continuously with 45% and 15% activity remaining after 1 h of incubation at 30°C and 37°C, respectively); Corynebacterium glutamicum [Lindner 2012]
- 50 °C (stable for 1 h at pH 8.0-8.5 in the presence of Mg2+); Saccharomyces cerevisiae [Tsuboi 1956]

Stability:
- unstable; Dunaliella salina [Sussmann 1981]
- very labile in cell extracts; Dunaliella tertiolecta [Belmans D.; Van Laere 1988]

Storage:
- -20°C, 10 mM Tricine, pH 7.4, 0.2 M NaCl, 2 M glycerol, 2 months; Dunaliella salina [Sussmann 1981]
- liquid N2, 50 mM Tris, pH 7.5, 5 mM MgSO4, 20 mM NaCl, 5 mM DTT, 0.2% aminoxide WS35, no comment on storage time; Dunaliella tertiolecta [Brown 1982]

Organic solvents:
- Ethanol (only in the presence of Mg2+, pH range from 7.0-8.5 and temperature below 0°C); Saccharomyces cerevisiae [Tsuboi 1956]

Cloning:
- expressed in Escherichia coli; Escherichia coli [Meynial Salles 2007]
- expressed in Escherichia coli BL21(DE3) cells; Corynebacterium glutamicum [Lindner 2012]
- expressed in Escherichia coli BL21(DE3) pLysS cells; Mycobacterium tuberculosis [Larrouy-Maumus 2014]
- expressed in Escherichia coli strain TB1; Arabidopsis thaliana [Caparros-Martin 2007]
- expressed in Escherichia coli TB1 cells; Arabidopsis thaliana [Caparros-Martin 2013]
- expressed in Saccharomyces cerevisiae, plasmid pUG7, double mutant YA103, devoid of GPP1 and GPP2; Saccharomyces cerevisiae [Popp 2008]
- gpp2 gene from Saccharomyces cerevisiae, transformed into KG1 strain of Klebsiella pneumoniae, puc18K vector; Saccharomyces cerevisiae [Zheng 2008]
- two isogenes are differentially expressed under conditions of osmotic and anaerobic stress and that the expression of gene 1 is under strong influence of protein kinase A activity; Saccharomyces cerevisiae [Pahlman 2001]

Purification:
- amylose resin column chromatography; Arabidopsis thaliana [Caparros-Martin 2007]
- Dyematrex RedA column chromatography; Escherichia coli [Meynial Salles 2007]
- gel filtration and ion exchange chromatography; Saccharomyces cerevisiae [Norbeck 1996]
- Ni-NTA column chromatography; Mycobacterium tuberculosis [Larrouy-Maumus 2014]
- partial; Dunaliella salina, Phycomyces blakesleeanus [Sussmann 1981, Van Schaftingen 1985]
- partial, enriched in cytosol and chloroplasts; Dunaliella tertiolecta, Dunaliella parva [Brown 1982, Gimmler 1982]
- SDS-PAGE, recombinant protein; Saccharomyces cerevisiae [Zheng 2008]
- UNOsphere Q column chromatography, anion-exchange column chromatography, and Superdex 200 gel filtration; Osmerus mordax [Ditlecadet 2014]

References:
[Norbeck 1996] Norbeck, J.; Pahlman, A.; Akhtar, N.; Blomberg, A.; Adler, L. Purification and characterization of two isoenzymes of DL-glycerol-3-phosphatase from Saccharomyces cerevisiae. Identification of the corresponding GPP1 and GPP2 genes and evidence for osmotic regulation of Gpp2p expression by the osmosensing mitogen-acti (1996), J. Biol. Chem., 271, 13875-1388.
[Gimmler 1983] Gimmler, H.; Kaaden, R.; Kirchner, U.; Weyand, A. The chloride sensitivity of Dunaliella parva enzymes (1983), Z. Pflanzenphysiol., 114, 131-150.
[Brown 1982] Brown, A.D.; Lilley, McC.; Marengo, T. Osmoregulation in Dunaliellea. Intracellular distribution of enzymes of glycerol metabolism (1982), Z. Naturforsch. C, 37, 1115-1123.
[Gimmler 1982] Gimmler, H.; Lotter, G. The intracellular distribution of enzymes of the glycerol cycle in the unicellular alga Dunaliella parva (1982), Z. Naturforsch. C, 37, 1107-1114.
[Ben-Amotz 1982] Ben-Amotz, A.; Sussmann, I.; Avron, M. Glycerol production by Dunaliella (1982), Experientia, 38, 49-52.
[Sussmann 1981] Sussmann, I.; Avron, M. Characterization and partial purification of DL-glycerol-1-phosphatase from Dunaliella salina (1981), Biochim. Biophys. Acta, 661, 199-204.
[Belmans D.; Van Laere 1988] Belmans D.; Van Laere, A. Glycerol-3-phosphatase and the control of glycerol metabolism in Dunaliella tertiolecta cells (1988), Arch. Microbiol., 150, 109-112.
[Van Schaftingen 1985] Van Schaftingen, E.; Van Laere, A. Glycerol formation after the breaking of dormancy of Phycomyces blakesleeanus spores. Role of an interconvertible glycerol-3-phosphatase (1985), Eur. J. Biochem., 148, 399-404.
[Gancedo 1968] Gancedo, C.; Gancedo, J.M.; Sols, A. Glycerol metabolism in yeasts. Pathways of utilization and production (1968), Eur. J. Biochem., 5, 165-172.
[Schmidt 1961] Schmidt, G. Nonspecific acid phosphomonoesterases (1961), The Enzymes, 2nd Ed. (Boyer, P. D. , Lardy, H. , Myrbäck, K. , eds. ), 5, 37-48.
[Tsuboi 1956] Tsuboi, K.K.; Wiener, G.; Hudson, P.B. Acid phosphatase (1956), J. Biol. Chem., 224, 621-635.
[Paltauf 1985] Paltauf, F.; Zinser, E.; Daum, G.; Biochim. Biophys. Acta 835, 322-330 (1985) Utilization of exogenous glycerophosphodiesters and glycerol 3-phosphate by inositol-starved yeast, Saccharomyces uvarum
[Pahlman 2001] Pahlman, A.K.; Granath, K.; Ansell, R.; Hohmann, S.; Adler, L. The yeast glycerol 3-phosphatases Gpp1p and Gpp2p are required for glycerol biosynthesis and differentially involved in the cellular responses to osmotic, anaerobic, and oxidative stress (2001), J. Biol. Chem., 276, 3555-3563.
[Fan 2005] Fan, J.; Whiteway, M.; Shen, S.H. Disruption of a gene encoding glycerol 3-phosphatase from Candida albicans impairs intracellular glycerol accumulation-mediated salt-tolerance (2005), FEMS Microbiol. Lett., 245, 107-116.
[Driedzic 2006] Driedzic, W.R.; Clow, K.A.; Short, C.E.; Ewart, K.V. Glycerol production in rainbow smelt (Osmerus mordax) may be triggered by low temperature alone and is associated with the activation of glycerol-3-phosphate dehydrogenase and glycerol-3-phosphatase (2006), J. Exp. Biol., 209, 1016-1023.
[Nguyen 2007] Nguyen, N.H.; Gonzalez, S.V.; Hassel, B. Formation of glycerol from glucose in rat brain and cultured brain cells. Augmentation with kainate or ischemia (2007), J. Neurochem., 101, 1694-1700.
[Meynial Salles 2007] Meynial Salles, I.; Forchhammer, N.; Croux, C.; Girbal, L.; Soucaille, P. Evolution of a Saccharomyces cerevisiae metabolic pathway in Escherichia coli (2007), Metab. Eng., 9, 152-159.
[Caparros-Martin 2007] Caparros-Martin, J.A.; Reiland, S.; Koechert, K.; Cutanda, M.C.; Culianez-Macia, F.A. Arabidopsis thaliana AtGppl and AtGpp2: two novel low molecular weight phosphatases involved in plant glycerol metabolism (2007), Plant Mol. Biol., 63, 505-517.
[Popp 2008] Popp, A.; Nguyen, H.T.; Boulahya, K.; Bideaux, C.; Alfenore, S.; Guillouet, S.E.; Nevoigt, E. Fermentative production of L-glycerol 3-phosphate utilizing a Saccharomyces cerevisiae strain with an engineered glycerol biosynthetic pathway (2008), Biotechnol. Bioeng., 100, 497-505.
[Zheng 2008] Zheng, Y.; Zhao, L.; Zhang, J.; Zhang, H.; Ma, X.; Wei, D. Production of glycerol from glucose by coexpressing glycerol-3-phosphate dehydrogenase and glycerol-3-phosphatase in Klebsiella pneumoniae (2008), J. Biosci. Bioeng., 105, 508-512.
[Larrouy-Maumus 2014] Larrouy-Maumus, G.; Kelly, G.; de Carvalho, L.P. Chemical mechanism of glycerol 3-phosphate phosphatase: pH-dependent changes in the rate-limiting step (2014), Biochemistry, 53, 143-151.
[Ditlecadet 2014] Ditlecadet, D.; Driedzic, W.R. Glycerol synthesis in freeze-resistant rainbow smelt: towards the characterization of a key enzyme glycerol-3-phosphatase (2014), Fish Physiol. Biochem., 40, 257-266.
[Lindner 2012] Lindner, S.N.; Meiswinkel, T.M.; Panhorst, M.; Youn, J.W.; Wiefel, L.; Wendisch, V.F. Glycerol-3-phosphatase of Corynebacterium glutamicum (2012), J. Biotechnol., 159, 216-224.
[Caparros-Martin 2013] Caparros-Martin, J.A.; McCarthy-Suarez, I.; Culianez-Macia, F.A. HAD hydrolase function unveiled by substrate screening: enzymatic characterization of Arabidopsis thaliana subclass I phosphosugar phosphatase AtSgpp (2013), Planta, 237, 943-954.
[Caparros-Martin 2014] Caparros-Martin, J.A.; McCarthy-Suarez, I.; Culianez-Macia, F.A. The kinetic analysis of the substrate specificity of motif 5 in a HAD hydrolase-type phosphosugar phosphatase of Arabidopsis thaliana (2014), Planta, 240, 479-487.
[Larrouy-Maumus 2013] Larrouy-Maumus, G.; Biswas, T.; Hunt, D.M.; Kelly, G.; Tsodikov, O.V.; de Carvalho, L.P. Discovery of a glycerol 3-phosphate phosphatase reveals glycerophospholipid polar head recycling in Mycobacterium tuberculosis (2013), Proc. Natl. Acad. Sci. USA, 110, 11320-11325.
[Xu 2018] Xu, Y.F.; Lu, W.; Chen, J.C.; Johnson, S.A.; Gibney, P.A.; Thomas, D.G.; Brown, G.; May, A.L.; Campagna, S.R.; Yakunin, A.F.; Botstein, D.; Rabinowitz, J.D. Discovery and functional characterization of a yeast sugar alcohol phosphatase (2018), ACS Chem. Biol., 13, 3011-3020 .